Lysine degradation in Saccharomyces cerevisiae S288C
Subsystem of Smallbone2013 - Yeast metabolic model with modular rate law, merged with Pritchard 2002 (BioModels BIOMD0000000473), a genome-scale metabolic model of Saccharomyces cerevisiae S288C. It holds 3 reactions.
The model assigns no subsystems; reactions are grouped by the KEGG pathway of their KEGG reaction, so a group may be only a fragment of its pathway.

1. 2-aminoadipate transaminase
   2-oxoadipic acid + L-glutamate <=> 2-oxoglutarate + L-2-aminoadipate  (cell)

2. saccharopine dehydrogenase (NAD, L-lysine forming)
   L-saccharopine + NAD <=> 2-oxoglutarate + L-lysine + NADH  (cell)

3. saccharopine dehydrogenase (NADP, L-glutamate forming)
   L-allysine + L-glutamate + NADPH <=> L-saccharopine + NADP(+)  (cell)